Reaction: UDP (MNXM1102128) + 17alpha-(N-Acetyl-D-glucosaminyl)-estradiol 3-D-glucuronide (MNXM730919) = UDP-N-acetyl-alpha-D-glucosamine (MNXM1104529) + 17alpha-estradiol 3-O-(beta-D-glucuronate) (MNXM735925)
Mass and charge balanced.

The same reaction in each source database:
- KEGG: UDP-N-acetyl-alpha-D-glucosamine + Estradiol-17alpha 3-D-glucuronoside <=> UDP + 17alpha-(N-Acetyl-D-glucosaminyl)-estradiol 3-D-glucuronoside

Names: UDP-N-acetyl-D-glucosamine:estradiol-17alpha-3-D-glucuronoside 17alpha-N-acetylglucosaminyltransferase; steroid N-acetylglucosaminyltransferase
EC numbers: 2.4.1.39 (steroid N-acetylglucosaminyltransferase)
Source identifiers: KEGG R04451
MetaNetX MNXR148739
